PRPF38B (PRP38 pre-mRNA processing factor 38 (yeast) domain containing B)
Signalling relations curated in SPIKE. Organism: Homo sapiens.

Upstream: MYC activates (+) PRPF38B by transcription regulation. MYC putative target genes [Zeller 2006, PMID 17093053]
Upstream: ATM regulates (effect not stated) PRPF38B by phosphorylation [Matsuoka 2007, PMID 17525332]
Interacts with: YWHAG (Y2H) [PMID 17145710]